Category: Congenital Hyperinsulinism
Organism: Homo sapiens
Source: DisGeNet, disease

Members (3):
ABCC8, GCK, KCNJ11